MNXR205572: reaction in the MetaNetX namespace

Reaction: NADH + diphosphate + propanoyl-CoA + 11'-Carboxy-gamma-tocotrienol + AMP + H2O2 = 13'-carboxy-gamma-tocotrienol + ATP + CoA + O2 + NAD(+) + H2O
Not balanced or not checked.
Compounds:
- NADH (MNXM10; chebi:57945), C21H27N7O14P2, charge -2, SMILES NC(=O)C1=CN([C@@H]2O[C@H](COP(=O)([O-])OP(=O)([O-])OC[C@H]3O[C@@H](N4C=NC5=C4N=CN=C5N)[C@H](O)[C@@H]3O)[C@@H](O)[C@H]2O)C=CC1
- diphosphate (MNXM11; chebi:33019), HO7P2, charge -3, SMILES [H]OP(=O)([O-])OP(=O)([O-])[O-]
- propanoyl-CoA (MNXM1364266; chebi:57392), C24H36N7O17P3S, charge -4, SMILES CCC(=O)SCCNC(=O)CCNC(=O)[C@H](O)C(C)(C)COP(=O)([O-])OP(=O)([O-])OC[C@H]1O[C@@H](N2C=NC3=C2N=CN=C3N)[C@H](O)[C@@H]1OP(=O)([O-])[O-]
- 11'-Carboxy-gamma-tocotrienol (MNXM33077; chebi:175204), C25H36O4, charge 0, SMILES CC1=C(C)C2=C(C=C1O)CC[C@@](C)(CC/C=C(\C)CC/C=C(\C)CCC(=O)O)O2
- AMP (MNXM728294; chebi:456215), C10H12N5O7P, charge -2, SMILES NC1=NC=NC2=C1N=CN2[C@@H]1O[C@H](COP(=O)([O-])[O-])[C@@H](O)[C@H]1O
- H2O2 (MNXM732620; chebi:16240), H2O2, charge 0, SMILES [H]OO[H]
- 13'-carboxy-gamma-tocotrienol (MNXM33316; chebi:139534), C28H40O4, charge 0, SMILES CC1=C(C)C2=C(C=C1O)CC[C@@](C)(CC/C=C(\C)CC/C=C(\C)CC/C=C(\C)C(=O)O)O2
- ATP (MNXM3; chebi:30616), C10H12N5O13P3, charge -4, SMILES NC1=NC=NC2=C1N=CN2[C@@H]1O[C@H](COP(=O)([O-])OP(=O)([O-])OP(=O)([O-])[O-])[C@@H](O)[C@H]1O
- CoA (MNXM727276; chebi:57287), C21H32N7O16P3S, charge -4, SMILES CC(C)(COP(=O)([O-])OP(=O)([O-])OC[C@H]1O[C@@H](N2C=NC3=C2N=CN=C3N)[C@H](O)[C@@H]1OP(=O)([O-])[O-])[C@@H](O)C(=O)NCCC(=O)NCCS
- O2 (MNXM735438; chebi:15379), O2, charge 0, SMILES O=O
- NAD(+) (MNXM8; chebi:57540), C21H26N7O14P2, charge -1, SMILES NC(=O)C1=CC=C[N+]([C@@H]2O[C@H](COP(=O)([O-])OP(=O)([O-])OC[C@H]3O[C@@H](N4C=NC5=C4N=CN=C5N)[C@H](O)[C@@H]3O)[C@@H](O)[C@H]2O)=C1
- H2O (WATER; mnx:WATER), H2O, charge 0, SMILES [H]O[H]

The same reaction in each source database:
- VMH HMR_6447: Water + O2 + 3 h + Nicotinamide adenine dinucleotide + Coenzyme A + ATP + 13-carboxy-gama-tocotrienol => Nicotinamide adenine dinucleotide - reduced + Propanoyl-CoA + AMP + Diphosphate + Hydrogen peroxide + 11-Carboxy-gamma-tocotrienol
